Ncor2 (nuclear receptor co-repressor 2)
Mus musculus, TRRUST v2

Content: regulatory links found by sentence-based text mining and checked by hand

Repressed targets (2):
- Nfkbia (nuclear factor of kappa light polypeptide gene enhancer in B cells inhibitor, alpha): PMID 15811852
- Mybl2 (Myb proto-oncogene like 2): PMID 11997503

Targets, direction not stated (3):
- Hes1 (hes family bHLH transcription factor 1): PMID 18829436
- Klkb1 (kallikrein B, plasma 1): PMID 22695118
- Sirt1 (sirtuin 1): PMID 18829436
